MNXR164905: glycerophosphodiester phosphodiesterase

Reaction: an N-acylethanolamine + sn-glycerol 3-phosphate = N-acyl-sn-glycero-3-phosphoethanolamine + H2O
Not balanced or not checked.
EC numbers: 3.1.4.46 (glycerophosphodiester phosphodiesterase)

The same reaction in each source database:
- MetaCyc RXN-20557: an sn-glycero-3-phospho-N-(acyl)ethanolamine + H2O => an N-acylethanolamine + sn-glycerol 3-phosphate + H+
